Caption: Flow diagram of animal modeling of the current study. The illustration is followed be the previously conducted study [].
Paper: LCZ696 Ameliorates Isoproterenol-Induced Acute Heart Failure in Rats by Activating the Nrf2 Signaling Pathway. Min Hou, et al. Appl Bionics Biomech. 2022;2022:6077429. PMC9076311, F1
Pathway figure: LCZ696 Ameliorates Isoproterenol-Induced Acute Heart Failure in Rats by Activating the Nrf2 Signaling Pathway
